Proteins that act on one lipid class (a kind of Ganglioside), from SwissLipids.
SMILES: CC(=O)N[C@@H]1[C@@H](O)C[C@@](O[C@H](CO)[C@@H](O)[C@@H]2O[C@@](C[C@H](O)[C@H]2NC(C)=O)(O[C@@H]2[C@@H](O)[C@H](O[C@H]3[C@H](O)[C@@H](O)[C@H](OC[C@H](NC([*])=O)[C@H](O)[*])O[C@@H]3CO)O[C@H](CO)[C@@H]2O[C@@H]2O[C@H](CO)[C@H](O)[C@H](O[C@@H]3O[C@H](CO)[C@H](O)[C@H](O[C@@]4(C[C@H](O)[C@@H](NC(C)=O)[C@@H](O4)[C@H](O)[C@H](O)CO)C([O-])=O)[C@H]3O)[C@H]2NC(C)=O)C([O-])=O)(O[C@H]1[C@H](O)[C@H](O)CO)C([O-])=O

Proteins acting on it or on its members in Homo sapiens (Human): ST3GAL2 (CMP-N-acetylneuraminate-beta-galactosamide-alpha-2,3-sialyltransferase 2)
Proteins acting on it or on its members in Mus musculus (Mouse): St3gal2 (CMP-N-acetylneuraminate-beta-galactosamide-alpha-2,3-sialyltransferase 2), St3gal1 (CMP-N-acetylneuraminate-beta-galactosamide-alpha-2,3-sialyltransferase 1)

Together, these records describe Ganglioside GT1b.